Regulon: PaaR regulon
Species: Burkholderia cepacia AMMD
Database: RegPrecise 3
Biological process: Phenylacetic acid degradation
Effector: Phenylacetyl-CoA
Regulator family: TetR
Regulator locus tag: Bamb_0243
Regulog: PaaR - Burkholderia
Regulator type: Transcription factor
Regulation mode: repressor
Size: 16 genes in 4 operons
Method: comparative genomics reconstruction; positions are relative to the first gene's start codon

Regulated operons:
Operon paaH-paaK2-paaF2
  Site: ATCTACCGACCGGTCGGTTTAT at -61 (score 6.6)
  paaH (Bamb_3960): 3-hydroxybutyryl-CoA dehydrogenase (EC 1.1.1.157)
  paaK2 (Bamb_3959): Phenylacetate-coenzyme A ligase (EC 6.2.1.30)
  paaF2 (Bamb_3958): Enoyl-CoA hydratase (EC 4.2.1.17)
Operon paaZ-paaJ-paaF-paaY-paaK
  Site: TCCGACCAACCGGTCGGTTAAT at -63 (score 6.4)
  paaZ (Bamb_0448): Aldehyde dehydrogenase (EC 1.2.1.3), PaaZ
  paaJ (Bamb_0447): Beta-ketoadipyl CoA thiolase (EC 2.3.1.-)
  paaF (Bamb_0446): Enoyl-CoA hydratase (EC 4.2.1.17)
  paaY (Bamb_0445): thioesterase superfamily protein
  paaK (Bamb_0444): Phenylacetate-coenzyme A ligase (EC 6.2.1.30)
Operon paaG
  Site: ATTAACCGACCGGTTGGTCGGA at -88 (score 6.6)
  paaG (Bamb_0449): Enoyl-CoA hydratase (EC 4.2.1.17)
Operon paaA-paaB-paaC-paaD-paaE-paaW-paaR
  Site: ATTAACCGACCGGTCGGTTGGT at -62 (score 7.1)
  paaA (Bamb_0249): Phenylacetate-CoA oxygenase, PaaA subunit
  paaB (Bamb_0248): Phenylacetate-CoA oxygenase, PaaB subunit
  paaC (Bamb_0247): Phenylacetate-CoA oxygenase, PaaC subunit
  paaD (Bamb_0246): Phenylacetate-CoA oxygenase, PaaD subunit
  paaE (Bamb_0245): Probable phenylacetic acid degradation NADH oxidoreductase paaE (EC 1.-.-.-)
  paaW (Bamb_0244): Protein of unknown function DUF3658/DUF1835
  paaR (Bamb_0243): Transcriptional regulator of phenylacetic acid degradation, TetR family
